Pathway figure: Ingenuity Pathway Analysis of stromal gene signatures in GCB DLBCL (left) and non-GCB DLBCL (right)
Paper: Pathogenic Mutations in the Tumor Microenvironment Drive Tumor Progression in Diffuse Large B-Cell Lymphoma Through Tumor–Stroma Cross-Talk. Vaishali Aggarwal, et al. Cancers (Basel). 2026 Jun;18(11). PMC13255756, F3
Text mining of the figure suggests these Homo sapiens genes: EGFLAM, LRRC32, USH2A, MUC2, CSN3, LAMB1, LAMC1, STAB1, COL13A1, CD40, HOTAIR, TNFAIP3, EP300, EZH2, LTBP1, HMGB1, PFKFB4, MTOR, TGFB3, LAMC3, TSC2, KMT2D

Caption: Ingenuity Pathway Analysis of stromal gene signatures in GCB DLBCL (left) and non-GCB DLBCL (right). Abbreviations: GCB, Germinal Center B-cell like; GO, DLBCL, Diffuse Large B-Cell Lymphoma
